MNXR173999: NADP-linked alpha-ketoaldehyde dehydrogenase

Reaction: 2-oxoaldehyde (MNXM2605) + NADP(+) (MNXM5) + H2O (WATER) = 2-Oxo-carboxylates (MNXM481104) + NADPH (MNXM738702)
Not balanced or not checked.
EC numbers: 1.2.1.49 (2-oxoaldehyde dehydrogenase (NADP(+)))

The same reaction in each source database:
- ModelSEED rxn17397 (NADP-linked alpha-ketoaldehyde dehydrogenase; 2-OXOALDEHYDE-DEHYDROGENASE-NADP+-RXN.c; 2-ketoaldehyde dehydrogenase; 2-oxoaldehyde dehydrogenase (NADP); 2-oxoaldehyde dehydrogenase (NADP+); 2-oxoaldehyde:NADP+ 2-oxidoreductase; NADP-dependent alpha-ketoaldehyde dehydrogenase; alpha-ketoaldehyde dehydrogenase; methylglyoxal dehydrogenase): H2O + NADP + 2-Oxoaldehyde = NADPH + 2 H+ + 2-Oxo-carboxylates
